MONOMER-12959 (cpd27462) in ModelSEED biochemistry

Synonyms: ORF1ab polyprotein; an [Equine arteritis virus replicase polyprotein 1ab]

MetaCyc MONOMER-12959

Consumed in:
- MONOMER-12959 <=> MONOMER-12961 + MONOMER-12962 + MONOMER-12963 + MONOMER-12964 + MONOMER-12965 + MONOMER-12966 + MONOMER-12967 + MONOMER-12968 (rxn18085, EC 3.4.21.114)
- H2O + MONOMER-12959 <=> MONOMER-12961 + MONOMER-12962 + MONOMER-12963 + MONOMER-12964 + MONOMER-12965 + MONOMER-12966 + MONOMER-12967 + MONOMER-12968 (rxn42759, EC 3.4.21.114)